Organism: Mus musculus

Receptors in cell-cell communication lists:
Cd40 (Tumor necrosis factor receptor superfamily member 5): listed by LIANA mouse consensus

Ligand: Gm13305